Eif3f (eukaryotic translation initiation factor 3, subunit F)
Mus musculus, PhosphoSitePlus regulatory sites

Protein type: EC 3.4.19.12; Translation; Translation initiation
UniProt: Q9DCH4

Modified sites with a known effect (6):
- K218 ubiquitylation: QHGRMSIkAYVSTLM | function: protein degradation | note: regulates skeletal muscle atrophy | PMID 19073596
- K242 ubiquitylation: MFTPLTVkYAYYDTE | function: protein degradation | note: regulates skeletal muscle atrophy | PMID 19073596
- K258 ubiquitylation: IGVDLIMkTCFSPNR | domain MitMem_reg | function: protein degradation | note: regulates skeletal muscle atrophy | PMID 19073596
- K301 ubiquitylation: AEDVLSGkVSADNTV | domain MitMem_reg | function: protein degradation | note: regulates skeletal muscle atrophy | PMID 19073596
- K321 ubiquitylation: SLVNQVPkIVPDDFE | domain MitMem_reg | function: protein degradation | note: regulates skeletal muscle atrophy | PMID 19073596
- K357 ubiquitylation: SQIALNEkLVNL___ | domain MitMem_reg | function: protein degradation | note: regulates skeletal muscle atrophy | PMID 19073596
